ZHANG_GH3.5-1D/WT_UP
Arabidopsis thaliana, PlantGSEA

Up-regulated genes in uninfected gh3.5-1D versus wild-type plants (Table S2 PubmedID:17704230)

Collection: Literature

Genes (112):
ABCC14, ABCC5, ABF3, ACR4, ADS1, AGO10, AIR3, ARABIDILLO-1, ASN1, AT1G12845, AT1G27030, AT1G27210, AT1G31690, AT1G33811, AT1G48090, AT1G50280, AT1G67120, AT1G68220, AT1G68470, AT1G76580, AT2G01100, AT2G22400, AT2G37870, AT2G45540, AT3G01960,
AT3G02860, AT3G19100, AT3G21950, AT3G22440, AT3G44970, AT4G18820, AT4G29020, AT4G30650, AT4G30790, AT4G32910, AT5G02540, AT5G07340, AT5G26360, AT5G28300, AT5G44530, AT5G47020, AT5G48960, AT5G50310, AT5G55220, AT5G55400, AtNug2, BETA-VPE, BTS, BZIP9, CKX5,
COR47, CPSRP54, CRY2, emb1703, emb2458, ER, ERD10, ERD7, EXPA16, EXPB3, FAR1, FBH3, GBF2, GLR3.4, HA3, HB-7, HIS1-3, ICS2, KAT1, KCS8, KICP-02, KUP6, LTI30, LTI65, LTI78,
LTP3, MGL, MIPS2, NF-YC2, NUDT24, ORG1, OVA5, P5CS2, PDE327, Phox2, PHYA, PKP-BETA1, PLDDELTA, PORA, PORB, PRH75, PRR7, PTAC2, PUB19, PUB9, PUM3, PUM5, PWD, RS40, SAR3,
SBE2.1, SBT1.3, SEX1, SNL1, SNL3, SPS1F, ST2A, SWEET12, TIC, WAVE5, WES1, ZW9
